The specific ABC transporters and their associated genes induced in response to bacitracin, a cyclic dodecylpeptide antibiotic, non-ribosomally synthesized by B. licheniformis and some strains of B. subtilis, that inhibits cell wall biosynthesis by binding very tightly to the long-chain undecaprenyl pyrophosphate.

Bacitracin leads to the transcriptional induction of numerous genes controlled by at least two alternative σ factors and three two-component regulatory systems. These three two-component systems are located next to target genes strongly induced by bacitracin.
The corresponding histidine kinases lack about 100 amino acids in their extracellular sensing domain, which is almost entirely buried in the cytoplasmic membrane.

Literature:
Bacitracin sensing in Bacillus subtilis. Rietkötter E Molecular microbiology 2008 May, PMID 18394148
Cell wall stress responses in Bacillus subtilis: the regulatory network of the bacitracin stimulon. Mascher T Molecular microbiology 2003 Dec, PMID 14651641

These are the curators' notes on the SEED subsystem Bacitracin Stress Response.